MNXR181368: alcohol dehydrogenase [NAD(P)+]

Reaction: NADH (MNXM10) + decanal (MNXM7260) = (1R,5S)-carveol (MNXM1371223) + NAD(+) (MNXM8)
Not balanced or not checked.
EC numbers: 1.1.1.71 (alcohol dehydrogenase [NAD(P)(+)])

The same reaction in each source database:
- ModelSEED rxn36033 (alcohol dehydrogenase [NAD(P)+]; ALCOHOL-DEHYDROGENASE-NADP+-RXN.c.metaexp.CPD-260_CPD-8490_NAD_NADH; alcohol dehydrogenase [NAD(P)]; alcohol:NAD(P)+ oxidoreductase; aldehyde reductase (NADPH/NADH); retinal reductase): NAD + 5 H+ + (+)-trans-Carveol = NADH + Decanal
